Compound: Iopodic acid
KEGG compound C18093

## Properties
- Formula: C12H13I3N2O2
- Exact mass: 597.8111
- Mol weight: 597.9572

## Cross-references
- CAS: 5587-89-3
- PubChem: 96024310
- ChEBI: 81496
- NIKKAJI: J8.011J
